Organism: Lactobacillus acidophilus (strain ATCC 700396 / NCK56 / N2 / NCFM)

Member: Bifunctional protein GlmU, gene glmU (LBA0219), UniProt Q5FMG0, EC 2.7.7.23, 2.3.1.157
  alpha-D-glucosamine 1-phosphate + acetyl-CoA = N-acetyl-alpha-D-glucosamine 1-phosphate + CoA + H(+) [RHEA:13725]
  N-acetyl-alpha-D-glucosamine 1-phosphate + UTP + H(+) = UDP-N-acetyl-alpha-D-glucosamine + diphosphate [RHEA:13509]
  Cofactors: Mg(2+)
  Location: Cytoplasm
  Evidence for the pathway: by sequence model

Pathway: LPS lipid A biosynthesis (bacterial outer membrane biogenesis) in Lactobacillus acidophilus (strain ATCC 700396 / NCK56 / N2 / NCFM).
